# C1b-C1c:*-C6a:C1b+C6a-C1b+C6a
KEGG reaction class RC02133 (atom-type changes at the reaction centre, the different atoms and the matched atoms)

Substrate-product pairs:
  Gla protein / Gla protein precursor

Reactions:
  Gla protein + Vitamin K1 epoxide + H2O <=> Gla protein precursor + Phylloquinol + CO2 + Oxygen (R05144)
  2,3-Epoxymenaquinone + Gla protein + H2O <=> Menaquinol + Gla protein precursor + CO2 + Oxygen (R09991)

Orthologs:
  vitamin K-dependent gamma-carboxylase [EC:4.1.1.90] (K10106)
